Cyanoamino acid metabolism in Acinetobacter baumannii AB5075
Subsystem of Curated model of A. baumannii AB5075 (BioModels MODEL2406250009), a genome-scale metabolic model of Acinetobacter baumannii AB5075. It holds 5 reactions and 2 genes.
The model assigns no subsystems; reactions are grouped by the KEGG pathway of their KEGG reaction, so a group may be only a fragment of its pathway.

1. L-asparaginase, EC 3.5.1.38, 3.5.1.1, 3.5.5.4
   L-Asparagine + H2O → L-Aspartate + Ammonium  (periplasm)
   Genes: ABUW_3454
   Rhea 21016, 21017; KEGG R00485; MetaNetX MNXR96056

2. FORAMD, EC 3.5.1.49
   H2O + Formamide → Formate + Ammonium  (cytosol)
   Rhea 21948, 21949; KEGG R00524; MetaNetX MNXR99615

3. Glycine hydroxymethyltransferase, reversible, EC 2.1.2.1
   L-Serine + 5,6,7,8-Tetrahydrofolate ⇌ Glycine + H2O + 5,10-Methylenetetrahydrofolate  (cytosol)
   Genes: ABUW_1333
   Rhea 15481, 15482; KEGG R00945; MetaNetX MNXR100142

4. L-asparaginase, EC 3.5.1.38, 3.5.1.1, 3.5.5.4
   L-Asparagine + H2O → L-Aspartate + Ammonium  (cytosol)
   Genes: ABUW_3454
   Rhea 21016, 21017; KEGG R00485; MetaNetX MNXR96056

5. Asparagine synthetase, EC 6.3.1.1, 6.3.5.4
   L-Aspartate + ATP + Ammonium → AMP + L-Asparagine + H+ + Diphosphate  (cytosol)
   Rhea 11372, 11373; KEGG R00483; MetaNetX MNXR96060